EC 5.1.1.18: serine racemase (BRENDA) (part 1 of 6)
Reaction: L-serine = D-serine
Class: Isomerases > Racemases and epimerases > Acting on amino acids and derivatives
Synonyms: hSR, More, RiSR, RLO149_c015450, Ser racemase, SerR, SRace, SRR, T01H8.2, Zm-SR, ZmSR
BRENDA pathways: alanine metabolism; serine metabolism
MetaCyc pathways: L-alanine degradation I; alanine racemization; anaerobic energy metabolism (invertebrates, cytosol); ansatrienin biosynthesis; serine racemization; vancomycin resistance II
KEGG pathways: Glycine, serine and threonine metabolism

Protein in Mus musculus: studied in [Wang 2003, Dunlop 2005, Cook 2002, Stevens 2003, Kim 2005, Baumgart 2007, Hikida 2008, Miya 2008, Inoue 2008, Basu 2008, Hoffman 2009a, Hoffman 2009b, Mustafa 2010, Mustafa 2009, Wolosker 2011, Foltyn 2010, Ding 2011, Wolosker 2012, Balu 2014, Ohide 2011, Inoue 2014, Horio 2012]; Srr (Q9QZX7) (bifunctional enzyme, racemization of serine and elimination of L-serine and L-serine-O-sulfate to form pyruvate) [Strisovsky 2005, Strisovsky 2003]; bifunctional enzyme, racemization of serine and alpha,beta-elimination of L-serine [Foltyn 2005]; isoforms A and B, bifunctional enzymes, racemization of serine and elimination of L-serine and L-serine-O-sulfate to form pyruvate [Neidle 2002]; Srr (Q9QZX7) [Wolosker 1999a, Mustafa 2007, Uda 2017, Talukdar 2017, Canu 2014, Ito 2016]; bifunctional enzymes, racemization of serine and elimination of L-serine to form pyruvate [De Miranda 2002]; C57BL/6J mice [Dun 2007b]; and strain DBA/2JJcl [Labrie 2009]
Reaction and mechanism in Mus musculus: L-serine = D-serine (reaction mechanism, the enzyme catalyzes the racemization of serine, but also the alpha,beta-elimination of serine forming pyruvate. Mechanicistically, the racemization and alpha,beta-elimination reactions share the same intermediate, represented by a resonance-stabilized carbanion. The intermediate forms a partition between the two pathways. L-Serine binds to pyridoxal 5'-phosphate, yielding an external aldimine intermediate, followed by the abstraction of the alpha-proton by Lys56 and formation of a planar resonance-stabilized carbanion. At this point, protonation in the opposite side of the carbanion intermediate (mediated by the Ser84-OH group) generates D-serine. Since the proton abstraction and the reprotonation steps are performed by different residues (Lys56 and Ser84) that work as acid/base catalysts, serine racemase racemization is consistent with a two-base mechanism) [Canu 2014]; L-serine = D-serine (SRR catalyses Ser racemization via a two-base mechanism in which two catalytic residues, Lys56 and Ser84 play vital roles in the abstraction and donation of alpha-proton of L-Ser and D-Ser, respectively) [Ito 2016]
Natural substrates and products in Mus musculus: main enzyme to synthesize D-serine [Wang 2003]; enzyme product may serve as a ligand for setting the sensitivity of N-methyl-D-aspartate receptors under physiological conditions [Stevens 2003]; enzyme modulates physiologic regulation of cerebellar granule cell migration [Kim 2005]; L-serine -> D-serine [Baumgart 2007, Hoffman 2009b, Mustafa 2010, Wolosker 2012, Balu 2014, Ohide 2011]; L-serine -> D-serine (developmental regulation of enzyme expression in neuronal ganglion cells of the retina, overview, D-serine is the endogenous ligand for the glycine modulatory binding site of the NMDA receptor) [Dun 2007b]; L-serine -> D-serine (D-serine is a coagonist with glutamate at NMDA receptors, postsynaptic stimulation of nitric-oxide formation feeds back to presynaptic cells to S-nitrosylate SR and decrease D-serine availability to postsynaptic NMDA receptors, enzyme regulation, mechanism, overview) [Mustafa 2007]; serine racemase is the major enzyme for D-serine production in the brain, D-serine is the predominant endogenous coagonist of the NMDA receptor in the forebrain, and D-serine may be involved in controlling the extent of NMDA receptor-mediated neurotoxic insults observed in disorders including Alzheimers disease. [Inoue 2008]; L-serine -> D-serine (product: D-serine is an important modulator of the N-methyl-D-aspartate receptor function) [Labrie 2009]; L-serine -> D-serine (D-serine is stored primarily within astrocytes ensheathing neuronal synapses containing NMDA receptors, model of D-serine signalling in the brain, overview) [Mustafa 2009]; L-serine <=> D-serine [Foltyn 2010, Uda 2017, Talukdar 2017, Canu 2014, Ito 2016]; the enzyme binds to the glutamate receptor interacting protein, to protein interacting with C kinase 1, and Golgi-localized protein Golga 3. The carboxy terminus of both the mouse and human enzyme contains an amino acid domain that binds to PSD-95/DlgA/zo-1 (PDZ)-containing proteins, such as GRIP and PICK1, which subsequently activates the racemase. The PDZ domain is an important protein-protein interaction motif [Ohide 2011]; L-aspartate <=> D-aspartate [Ito 2016]; enzyme SRR recognizes L-Asp as an in vivo substrate in addition to L- and D-Ser [Ito 2016]
Substrates and products in Mus musculus: D-serine -> pyruvate + NH3 [Strisovsky 2005, Strisovsky 2003]; D-serine <=> L-serine [Strisovsky 2005, Strisovsky 2003]; L-serine -> pyruvate + NH3 [Strisovsky 2005, Strisovsky 2003, Neidle 2002, De Miranda 2002]; L-serine <=> D-serine [Strisovsky 2005, Strisovsky 2003, Neidle 2002, De Miranda 2002, Hoffman 2009a]; L-serine O-sulfate -> O-sulfopyruvate + NH3 [Strisovsky 2005, Neidle 2002]; racemization and elimination activities reside at the same active site of enzyme. Racemization activity is specific to serine, elimination activity has a broader specificity for L-amino acids with a suitable leaving group at the beta-carbon [Strisovsky 2005]; L-serine -> D-serine [Cook 2002, Dun 2007b, Mustafa 2007, Labrie 2009, Mustafa 2009, Wolosker 2011, Ding 2011]; D-serine -> pyruvate + NH3 (alpha,beta-elimination reaction) [Foltyn 2005]; D-serine <=> L-serine (racemization reaction) [Foltyn 2005]; L-serine -> pyruvate + NH3 (alpha,beta-elimination reaction) [Foltyn 2005]; L-serine <=> D-serine (racemization reaction) [Foltyn 2005]; L-threonine -> 2-oxobutanoate + NH3 (alpha,beta-elimination reaction) [Foltyn 2005]; ratio of elimination reaction/racemization reaction for substrate L-serine is 3.7 [Foltyn 2005]; L-serine -> D-serine (product: specific for synthesis of D-serine) [Wolosker 1999a]; ratio of synthesized pyruvate/D-serine is about 3 [De Miranda 2002]; enzyme additionally catalyzes eleimination reaction of D-/L-serine and of L-serine-O-sulfate [Hoffman 2009a]; beta-chloro-L-alanine -> pyruvate + NH3 + ? (the artificial serine racemase substrate is degraded via alpha,beta-elimination) [Wolosker 2011]; D-serine -> S-serine [Wolosker 2011]; L-serine O-sulfate -> pyruvate + NH3 + ? (the artificial serine racemase substrate is degraded via alpha,beta-elimination) [Wolosker 2011]; L-threo-3-hydroxyaspartate -> pyruvate + NH3 + ? (the artificial serine racemase substrate is degraded via alpha,beta-elimination) [Wolosker 2011]; L-threonine -> ? [Wolosker 2011]; the enzyme has two enzymatic activities, namely, racemization and alpha,beta-elimination [Talukdar 2017]; reactions catalyzed by serine racemase are racemization and alpha,beta-elimination, mechanisms, overview [Canu 2014]; L-aspartate <=> D-aspartate (enzyme SRR catalyses Asp racemization by a mechanism similar to Ser racemization. Lys56 performs the alpha-proton abstraction/donation of L-Asp and Ser84 is responsible for alpha-proton transferring for D-Asp) [Ito 2016]
Substrates and products in Mus musculus: L-serine <=> D-serine (enzyme SRR catalyses Ser racemization via a two-base mechanism in which two catalytic residues, Lys and Ser play vital roles in the abstraction and donation of alpha-proton of L-Ser and D-Ser, respectively) [Ito 2016]; wild-type enzyme SRR and SRR mutant S84A show Ser dehydratase activity. SRR-catalysed Asp racemization is less efficient and 550fold lower than that of Ser racemization [Ito 2016]
Cofactors in Mus musculus: pyridoxal 5'-phosphate (prosthetic group) [Baumgart 2007]; pyridoxal 5'-phosphate (dependent on) [Hoffman 2009b]; ADP [Wolosker 2011]; ATP (Mg-ATP is a stimulatory cofactor) [Wolosker 2011]; pyridoxal 5'-phosphate [Wolosker 2011, Uda 2017, Talukdar 2017, Canu 2014, Ito 2016]; pyridoxal 5'-phosphate (dependent on, prosthetic group) [Ohide 2011]
Metals and ions in Mus musculus: Ca2+ [Strisovsky 2003]; Mg2+ (required, both activities) [Strisovsky 2003]; Mn2+ [Strisovsky 2003]; Ca2+ (or Mn2+, required, binding konstant 0.0062 mM. Possible glutamatergic-mediated regulation of enzyme via intracellular calcium concentration) [Cook 2002]; EDTA (complete inhibition, provokes a profound conformational change) [Cook 2002]; Mn2+ (or Ca2+, required) [Cook 2002]; Ca2+ (may partially replace Mg2+) [Neidle 2002]; Mg2+ (required by both isoforms A and B) [Neidle 2002]; Mn2+ (may partially replace Mg2+) [Neidle 2002]; Mg2+ (and ATP, up to 5fold stimulation) [De Miranda 2002]; Ca2+ (activates, activation mechanism, overview, synergistic ATP binding) [Baumgart 2007]; Mg2+ (actvates, activation mechanism, overview, synergistic ATP binding) [Baumgart 2007]; activation of serine racemase by divalent cations has been assumed to be a side-effect associated with ATP binding, activation mechanisms and ligand binding, molecular modelling with the human enzyme, overview [Baumgart 2007]; Mg2+ (activates, but is not involved in enzyme inhibition by hydroxamic acids) [Hoffman 2009b]; Ca2+ (directly stimulates enzyme activity) [Wolosker 2011]; Mg2+ (directly stimulates enzyme activity) [Wolosker 2011]; the enzyme is activated by divalent cations [Ohide 2011]; Ca2+ (activates) [Canu 2014, Ito 2016]; Mg2+ (activates the enzyme independently from ATP, the effect due to divalent ion and ATP is additive) [Canu 2014]; Mg2+ or Ca2+ cations interact with similar affinity to a specific site of the enzyme, the formers might represent the physiological ligand since the free Mg2+ concentration in the cells is several orders of magnitude higher than the Ca2+ concentration. The racemase activity is independently stimulated by both Mg2+ and ATP [Canu 2014]; Mg2+ (activates) [Ito 2016]
Activators (+) in Mus musculus: ATP [Foltyn 2005, Hoffman 2009b]; ADP [Neidle 2002]; ATP (1 mM, decrease of Km-value for racemization by 85%, allosteric mechanism. Inhibitory to L-serine O-sulfate dehydration reaction) [Neidle 2002]; GTP [Neidle 2002]; activation of enzyme by glutamate neurotransmission involving alpha-amino-3-hydroxy-5-methylisoxazole-4-propionic acid receptors [Kim 2005]; ADP (less effective than ATP) [De Miranda 2002]; ATP (and MG2+, up to 5fold stimulation) [De Miranda 2002]; ADP (activates, activation mechanism, overview) [Baumgart 2007]; ATP (activates, activation mechanism, overview, synergistic with Ca2+) [Baumgart 2007]; glutamate receptor interacting protein (i.e. GRIP, a multi-PSD-95/discs large/ZO-1 domain protein, that is usually coupled to the GluR2/3 subunits of the alpha-amino-3-hydroxy-5-methylisoxazole-4-propionic acid Ca2+ channel, in vivo activation by full-length GRIP, determination of required length and domains of the protein for activation, activation mechanism, overview) [Baumgart 2007]; activation of serine racemase by divalent cations has been assumed to be a side-effect associated with ATP binding, activation mechanisms and ligand binding, molecular modelling with the human enzyme, overview [Baumgart 2007]; ATP (required) [Mustafa 2007]; DTT [Hoffman 2009b]; ATP (competes with inhibitor phosphatidylinositol(4,5)-bisphosphate for enzyme binding) [Mustafa 2009]; metabotropic glutamate receptor (i.e. mGluR5, on glia, activation mechanism of the D-serine synthesis needed for NMDA neurotransmission, overview) [Mustafa 2009]; the glutamate transmission activates the enzyme by degrading phospholipids [Mustafa 2009]; glutamate receptor interacting protein (i.e. GRIP, the carboxy terminus of the mouse enzyme contains an amino acid domain that binds to PSD-95/DlgA/zo-1 (PDZ)-containing proteins, such as GRIP, which subsequently activates the racemase. The PDZ domain is an important protein-protein interaction motif) [Ohide 2011]; the enzyme is activated by nucleotides. Serine racemase can also be activated by phosphorylation [Ohide 2011]; protein interacting with C kinase 1 (i.e. PICK1, the carboxy terminus of the mouse enzyme contains an amino acid domain that binds to PSD-95/DlgA/zo-1 (PDZ)-containing proteins, such as PICK1, which subsequently activates the racemase. The PDZ domain is an important protein-protein interaction motif) [Ohide 2011]; ATP (activates the enzyme independently from Mg2+, the nucleotide increases serine racemase activity even in the presence of EDTA, and the effect due to divalent ion and ATP is additive. In the presence of 1 mM ATP, the Km for L-serine is decreased 10fold with little change in Vmax) [Canu 2014]
Activators (+) in Mus musculus: glycine (active site ligand glycine increases the enzyme's affinity for ATP by 22fold and abolishes cooperativity while ATP increases the noncooperative glycine binding 15fold) [Canu 2014]; Mg2+ and ATP modulate serine reacemase activity [Canu 2014]; ATP (activates) [Ito 2016]; hydroxylamine (activates Ser racemase activity, but inhibits Asp racemase activity) [Ito 2016]; no effect on Ser racemase activity by EDTA, KCl, and NaCl. Asp racemization is activated by divalent cations and nucleotide complexes [Ito 2016]
Inhibitors (-) in Mus musculus: Dihydroxyfumarate [Strisovsky 2005]; glycine (competitive) [Strisovsky 2005, Canu 2014]; L-asparagine [Strisovsky 2005]; L-cysteine-S-sulfate [Strisovsky 2005]; L-erythro-3-hydroxyaspartate [Strisovsky 2005, Hoffman 2009a]; Maleate [Strisovsky 2005]; malonate [Strisovsky 2005, Hoffman 2009a]; meso-tartrate [Strisovsky 2005]; beta-chloro-L-alanine (2 mM, 68% residual activity) [Dunlop 2005]; beta-fluoro-D,L-alanine (2 mM, 81% residual activity) [Dunlop 2005]; D-cysteine (2 mM, 72% residual activity) [Dunlop 2005]; glycine (2 mM, 20% residual activity) [Dunlop 2005]; L-2,3-diaminopropionic acid (2 mM, 68% residual activity) [Dunlop 2005]; L-asparagine (2 mM, 38% residual activity) [Dunlop 2005]; L-aspartic acid (2 mM, 53% residual activity) [Dunlop 2005]; L-cysteine (2 mM, 58% residual activity) [Dunlop 2005]; L-homocysteic acid (2 mM, 59% residual activity) [Dunlop 2005]; L-serine-O-sulfate (2 mM, 9% residual activity) [Dunlop 2005]; oxaloacetic acid (2 mM, 56% residual activity) [Dunlop 2005]; Co2+ [Strisovsky 2003]; Cu2+ [Strisovsky 2003]; EDTA [Strisovsky 2003, Baumgart 2007]; Fe2+ (slight inhibition of both activities) [Strisovsky 2003]; Ni2+ (slight inhibition of both activities) [Strisovsky 2003]; Zn2+ [Strisovsky 2003]; cystamine (50% inhibition at 0.0081 mM) [Cook 2002]; L-Cycloserine (10 mM, 45% inhibition) [Cook 2002]; L-cysteine (10 mM, 90% inhibition) [Cook 2002]; L-serine-O-sulfate (10 mM, 50% inhibition) [Cook 2002]; amino-oxyacetic acid (complete inhibition) [Wolosker 1999a]; EDTA (strong) [De Miranda 2002]; nitric oxide (nitric oxide physiologically S-nitrosylates the enzyme at Cys113, mediating feedback inhibition of D-serine, which is enhanced by the NMDA receptor through activation of neuronal nitric oxide synthase) [Mustafa 2007]; glycine [Hoffman 2009a, Hoffman 2009b]; Acetohydroxamic acid (i.e. Lithostat) [Hoffman 2009b]; adipodihydroxamic acid [Hoffman 2009b]; DL-Serine hydroxamate [Hoffman 2009b]; DL-Threonine hydroxamate [Hoffman 2009b]; glutarodihydroxamic acid [Hoffman 2009b]; Glycine hydroxamate [Hoffman 2009b]; L-aspartic acid [Hoffman 2009b]; L-aspartic acid beta-hydroxamate (a competitive and selective serine racemase inhibitor) [Hoffman 2009b]; malonodihydroxamic acid [Hoffman 2009b]; small aliphatic hydroxamic acids as potent serine racemase inhibitors, interaction with the pyridoxal-5'-phosphate cofactor, mechanistic analysis, overview. Some of these hydroxamic acids can act as nonspecific inhibitors of pyridoxal 5'-phosphate-dependent enzymes, the nonspecific effect is likely due to irreversible interaction of the hydroxamic acid moiety with pyridoxal 5'-phosphate to form aldoxime species [Hoffman 2009b]
Inhibitors (-) in Mus musculus: oxalodihydroxamic acid [Hoffman 2009b]; suberodihydroxamic acid [Hoffman 2009b]; succinodihydroxamic acid [Hoffman 2009b]; vorinostat (i.e. Zolinza) [Hoffman 2009b]; phosphatidylinositol-4,5-bisphosphate (i.e. PIP2, a physiological inhibitor of the enzyme, competes with activator ATP for enzyme binding. Activation of metabotropic glutamate receptors on glia leads to phospholipase C-mediated degradation of PIP2, relieving SR inhibition) [Mustafa 2009]; aminooxyacetic acid (non-selective inhibitor) [Wolosker 2011]; EDTA (non-selective inhibitor) [Wolosker 2011]; glycine (non-selective inhibitor) [Wolosker 2011]; L-asparagine (non-selective inhibitor) [Wolosker 2011]; L-erythro-3-hydroxyaspartate (non-selective inhibitor) [Wolosker 2011]; malonate (non-selective inhibitor) [Wolosker 2011]; phenazine (non-selective inhibitor) [Wolosker 2011]; S-nitrosylation or membrane binding inhibit racemase activity [Ohide 2011]; beta-haloalanine (reacts with pyridoxal 5'-phosphate to yield thiazolidine derivative) [Canu 2014]; cysteine (reacts with pyridoxal 5'-phosphate to yield thiazolidine derivative) [Canu 2014]; homocysteine (reacts with pyridoxal 5'-phosphate to yield thiazolidine derivative) [Canu 2014]; L-aspartate (competitive) [Canu 2014]; EDTA impairs only the alpha,beta-elimination reaction, not the racemization. Several dicarboxylic acids are strong, competitive inhibitors of the enzyme [Canu 2014]; Asp racemization is inhibited by EDTA and hydroxylamine [Ito 2016]
Ki in Mus musculus: 0.043 mM for L-erythro-3-hydroxyaspartate (pH 8.0, 37°C) [Strisovsky 2005]; 0.071 mM for malonate (pH 8.0, 37°C) [Strisovsky 2005]; 0.55 mM for Maleate (pH 8.0, 37°C) [Strisovsky 2005]; 0.64 mM for L-cysteine-S-sulfate (pH 8.0, 37°C) [Strisovsky 2005]; 0.66 mM for meso-tartrate (pH 8.0, 37°C) [Strisovsky 2005]; 0.69 mM for Dihydroxyfumarate (pH 8.0, 37°C) [Strisovsky 2005]; 1.13 mM for L-asparagine (pH 8.0, 37°C) [Strisovsky 2005]; 1.64 mM for glycine (pH 8.0, 37°C) [Strisovsky 2005]; 1.9 mM for L-aspartic acid (pH 8.6, 37°C) [Dunlop 2005]; 0.043 mM for L-erythro-3-hydroxyaspartate [Hoffman 2009a]; 0.071 mM for malonate [Hoffman 2009a]; 1.64 mM for glycine [Hoffman 2009a]; 1.3 mM for L-aspartic acid beta-hydroxamate (pH 8.0) [Hoffman 2009b]; 1.64 mM for glycine (pH 8.0) [Hoffman 2009b]; 1.9 mM for L-aspartic acid (pH 8.0) [Hoffman 2009b]
IC50 in Mus musculus: 0.013 mM for phosphatidylinositol-4,5-bisphosphate [Mustafa 2009]
KM in Mus musculus: 0.49 mM for L-serine O-sulfate (pH 8.0, 37°C, presence of 1 mM ATP, elimination reaction) [Strisovsky 2005]; 3.2 mM for D-serine (pH 8.0, 37°C, presence of 1 mM ATP, elimination reaction) [Strisovsky 2005]; 3.8 mM for L-serine (pH 8.0, 37°C, presence of 1 mM ATP, racemization reaction) [Strisovsky 2005]; 4 mM for L-serine (pH 8.0, 37°C, presence of 1 mM ATP, elimination reaction) [Strisovsky 2005]; 14.5 mM for D-serine (pH 8.0, 37°C, presence of 1 mM ATP, racemization reaction) [Strisovsky 2005]; 30 mM for L-serine (pH 8.0, 37°C, racemization reaction) [Strisovsky 2003]; 49 mM for D-serine (pH 8.0, 37°C, racemization reaction) [Strisovsky 2003]; 75 mM for L-serine (pH 8.0, 37°C, elimination reaction) [Strisovsky 2003]; 75 mM for D-serine (pH 8.0, 37°C, elimination reaction) [Strisovsky 2003]; 4.8 mM for L-serine (pH 8.1, 37°C) [Cook 2002]; 8 mM for D-serine (wild-type, racemization, pH 7.4, 37°C) [Foltyn 2005]; 8.2 mM for D-serine (wild-type, racemization, presence of ATP, pH 7.4, 37°C) [Foltyn 2005]; 9 mM for L-serine (wild-type, racemization, pH 7.4, 37°C) [Foltyn 2005]; 9 mM for L-serine (wild-type, racemization, presence of ATP, pH 7.4, 37°C) [Foltyn 2005]; 9.2 mM for D-serine (mutant Q155D, racemization, pH 7.4, 37°C) [Foltyn 2005]; 9.2 mM for D-serine (mutant Q155D, racemization, presence of ATP, pH 7.4, 37°C) [Foltyn 2005]; 10 mM for L-serine (mutant Q155D, racemization, pH 7.4, 37°C) [Foltyn 2005]; 10.5 mM for L-serine (mutant Q155D, racemization, presence of ATP, pH 7.4, 37°C) [Foltyn 2005]; 1.8 mM for L-serine (racemization reaction, isoform A, pH 8.6, 37°C) [Neidle 2002]; 13 mM for L-serine (racemization reaction, isoform A, presence of ATP, pH 8.6, 37°C) [Neidle 2002]; 3.2 mM for D-serine (pH 8.0) [Hoffman 2009a]; 3.8 mM for L-serine (pH 8.0) [Hoffman 2009a]; Lineweaver-Burk kinetics [Uda 2017]; 14.9 mM for L-serine (pH 8.0, 30°C, recombinant wild-type enzyme) [Uda 2017]; 18 mM for L-serine (pH 8.0, 30°C, recombinant mutant N152S) [Uda 2017]; 20.9 mM for D-serine (pH 8.0, 30°C, recombinant wild-type enzyme) [Uda 2017]; 28.9 mM for D-serine (pH 8.0, 30°C, recombinant mutant P151S) [Uda 2017]; 30 mM for L-serine (pH 8.0, 30°C, recombinant mutant P151S) [Uda 2017]; 37.4 mM for D-serine (pH 8.0, 30°C, recombinant mutant H150S) [Uda 2017]; 38.1 mM for L-serine (pH 8.0, 30°C, recombinant mutant P151S/N152S) [Uda 2017]; 42.4 mM for L-serine (pH 8.0, 30°C, recombinant mutant H150S) [Uda 2017]; 44.1 mM for D-serine (pH 8.0, 30°C, recombinant mutant H150S/P151S) [Uda 2017]
KM in Mus musculus: 45.1 mM for D-serine (pH 8.0, 30°C, recombinant mutant N152S) [Uda 2017]; 50.6 mM for L-serine (pH 8.0, 30°C, recombinant mutant H150S/P151S) [Uda 2017]; 53.4 mM for L-serine (pH 8.0, 30°C, recombinant mutant H150S/P151S/N152S) [Uda 2017]; 55.2 mM for D-serine (pH 8.0, 30°C, recombinant mutant H150S/N152S) [Uda 2017]; 69.7 mM for D-serine (pH 8.0, 30°C, recombinant mutant P151S/N152S) [Uda 2017]; 69.9 mM for L-serine (pH 8.0, 30°C, recombinant mutant H150S/N152S) [Uda 2017]; 172 mM for D-serine (pH 8.0, 30°C, recombinant mutant H150S/P151S/N152S) [Uda 2017]; kinetic parameters of Ser dehydratase activity and Asp racemase activity of wild-type and mutant enzymes [Ito 2016]; 3.8 mM for L-serine (pH 8.0, 37°C, recombinant wild-type enzyme) [Ito 2016]
kcat in Mus musculus: 0.49 s-1 for L-serine O-sulfate (pH 8.0, 37°C, presence of 1 mM ATP, elimination reaction) [Strisovsky 2005]; 3.2 s-1 for D-serine (pH 8.0, 37°C, presence of 1 mM ATP, elimination reaction) [Strisovsky 2005]; 3.8 s-1 for L-serine (pH 8.0, 37°C, presence of 1 mM ATP, racemization reaction) [Strisovsky 2005]; 4 s-1 for L-serine (pH 8.0, 37°C, presence of 1 mM ATP, elimination reaction) [Strisovsky 2005]; 14.5 s-1 for D-serine (pH 8.0, 37°C, presence of 1 mM ATP, racemization reaction) [Strisovsky 2005]; 0.004 s-1 for D-serine (wild-type, pH 7.4, 37°C) [Foltyn 2005]; 0.015 s-1 for D-serine (mutant Q155D, racemization, pH 7.4, 37°C) [Foltyn 2005]; 0.02 s-1 for L-serine (wild-type, racemization, pH 7.4, 37°C) [Foltyn 2005]; 0.028 s-1 for D-serine (wild-type, racemization, presence of ATP, pH 7.4, 37°C) [Foltyn 2005]; 0.042 s-1 for L-serine (wild-type, racemization, presence of ATP, pH 7.4, 37°C) [Foltyn 2005]; 0.045 s-1 for L-serine (mutant Q155D, racemization, pH 7.4, 37°C) [Foltyn 2005]; 0.11 s-1 for D-serine (mutant Q155D, racemization, presence of ATP, pH 7.4, 37°C) [Foltyn 2005]; 0.23 s-1 for L-serine (mutant Q155D, presence of ATP, pH 7.4, 37°C) [Foltyn 2005]; 0.78 s-1 for L-serine (pH 8.0) [Hoffman 2009a]; 1.88 s-1 for D-serine (pH 8.0) [Hoffman 2009a]; 0.277 s-1 for L-serine (pH 8.0, 30°C, recombinant mutant H150S/P151S/N152S) [Uda 2017]; 0.285 s-1 for D-serine (pH 8.0, 30°C, recombinant wild-type enzyme) [Uda 2017]; 0.376 s-1 for D-serine (pH 8.0, 30°C, recombinant mutant H150S/P151S) [Uda 2017]; 0.502 s-1 for L-serine (pH 8.0, 30°C, recombinant mutant H150S/P151S) [Uda 2017]; 0.516 s-1 for D-serine (pH 8.0, 30°C, recombinant mutant H150S) [Uda 2017]; 0.523 s-1 for D-serine (pH 8.0, 30°C, recombinant mutant P151S/N152S) [Uda 2017]; 0.605 s-1 for L-serine (pH 8.0, 30°C, recombinant mutant H150S) [Uda 2017]; 0.611 s-1 for D-serine (pH 8.0, 30°C, recombinant mutant H150S/N152S) [Uda 2017]; 0.816 s-1 for D-serine (pH 8.0, 30°C, recombinant mutant H150S/P151S/N152S) [Uda 2017]; 0.824 s-1 for L-serine (pH 8.0, 30°C, recombinant mutant H150S/N152S) [Uda 2017]; 0.84 s-1 for L-serine (pH 8.0, 30°C, recombinant wild-type enzyme) [Uda 2017]; 0.872 s-1 for L-serine (pH 8.0, 30°C, recombinant mutant N152S) [Uda 2017]; 2.16 s-1 for D-serine (pH 8.0, 30°C, recombinant mutant N152S) [Uda 2017]; 3.74 s-1 for L-serine (pH 8.0, 30°C, recombinant mutant P151S/N152S) [Uda 2017]; 5.68 s-1 for D-serine (pH 8.0, 30°C, recombinant mutant P151S) [Uda 2017]; 5.71 s-1 for L-serine (pH 8.0, 30°C, recombinant mutant P151S) [Uda 2017]
kcat in Mus musculus: 0.77 s-1 for L-serine (pH 8.0, 37°C, recombinant wild-type enzyme) [Ito 2016]
kcat/KM in Mus musculus: 0.00477 mM-1 s-1 for D-serine (pH 8.0, 30°C, recombinant mutant H150S/P151S/N152S) [Uda 2017]; 0.00518 mM-1 s-1 for L-serine (pH 8.0, 30°C, recombinant mutant H150S/P151S/N152S) [Uda 2017]; 0.00858 mM-1 s-1 for D-serine (pH 8.0, 30°C, recombinant mutant H150S/P151S) [Uda 2017]; 0.00992 mM-1 s-1 for L-serine (pH 8.0, 30°C, recombinant mutant H150S/P151S) [Uda 2017]; 0.0116 mM-1 s-1 for D-serine (pH 8.0, 30°C, recombinant mutant H150S/N152S) [Uda 2017]; 0.012 mM-1 s-1 for L-serine (pH 8.0, 30°C, recombinant mutant H150S/N152S) [Uda 2017]; 0.0132 mM-1 s-1 for L-serine (pH 8.0, 30°C, recombinant mutant H150S) [Uda 2017]; 0.0141 mM-1 s-1 for D-serine (pH 8.0, 30°C, recombinant mutant H150S) [Uda 2017]; 0.0402 mM-1 s-1 for D-serine (pH 8.0, 30°C, recombinant wild-type enzyme) [Uda 2017]; 0.0447 mM-1 s-1 for L-serine (pH 8.0, 30°C, recombinant wild-type enzyme) [Uda 2017]; 0.0478 mM-1 s-1 for D-serine (pH 8.0, 30°C, recombinant mutant N152S) [Uda 2017]; 0.0484 mM-1 s-1 for L-serine (pH 8.0, 30°C, recombinant mutant N152S) [Uda 2017]; 0.0495 mM-1 s-1 for L-serine (pH 8.0, 30°C, recombinant mutant P151S/N152S) [Uda 2017]; 0.0537 mM-1 s-1 for D-serine (pH 8.0, 30°C, recombinant mutant P151S/N152S) [Uda 2017]; 0.191 mM-1 s-1 for L-serine (pH 8.0, 30°C, recombinant mutant P151S) [Uda 2017]; 0.195 mM-1 s-1 for D-serine (pH 8.0, 30°C, recombinant mutant P151S) [Uda 2017]; 0.202 mM-1 s-1 for L-serine (pH 8.0, 37°C, recombinant wild-type enzyme) [Ito 2016]
Specific activity in Mus musculus: 16.2 µmol/min/mg (pH 8.0) [Hoffman 2009a]
Function in Mus musculus: malfunction (serine racemase is associated with schizophrenia susceptibility in a mouse model, abnormal N-methyl-D-aspartate receptor function is implicated in the pathophysiology of schizophrenia) [Labrie 2009]; physiological function (the enzyme is responsible for the biosynthesis of the neurotransmitter D-serine, which activates N-methyl-D-aspartate receptors in the central nervous system) [Hoffman 2009b]; physiological function (serine racemase catalyses the synthesis of the transmitter/neuromodulator D-serine, which plays a major role in synaptic plasticity and N-methyl D-aspartate receptor neurotoxicity) [Foltyn 2010]; malfunction (enzyme KO mutant mice show reduced D-serine contents, reduced N-methyl-D-aspartate receptor activity, and impaired learning and memory abilities, altered morphological features of brain of SR-KO mice, altered behaviur and neurodegeneration in KO mice, phenotypes of three SR-KO mouse strains, overview. Enzyme expression in the liver is upregulated in nSR-KO_ITC mice) [Wolosker 2012]; physiological function (role of D-serine as an endogenous agonist of N-methyl-D-aspartate receptors (NMDARs). D-Serine is required for NMDAR activity during normal neurotransmission as well as NMDAR overactivation that takes place in neurodegenerative conditions) [Wolosker 2012]; malfunction (mice genetically deficient in the serine racemase gene have decreased levels of D-serine in the brain. Serine racemase KO mice show no obvious defects, but neurotransmission and behavior mediated by the NMDA receptors are altered in these mice. The KO mice exhibit a schizophrenia-like phenotype and have impaired spatial memory, reduced prepulse inhibition, decreased sociability, and elevated anxiety. KO mice have a decreased level of D-serine, which protected against overstimulation of NMDA receptors) [Ohide 2011]; physiological function (serine racemase activity is regulated by several physiological pathways. D-Serine binds to the coagonist site of the NMDA receptors and enhances neurotransmission) [Ohide 2011]; malfunction (enzyme knockout mice show increased expression of involucrin and keratin 10 in the epidermis compared to wild-type mice) [Inoue 2014]; physiological function (D-serine is an endogenous coagonist of the N-methyl-D-aspartate-type glutamate receptor in the central nervous system and its synthesis is catalyzed by serine racemase) [Inoue 2014]; malfunction (repeated administration of methamphetamine results in behavioral sensitization in wild-type, but not in knockout mutant Srr-KO mice, while METH-induced acute hyperlocomotion is similar in wild-type and mutant mice. Pretreatment with D-serine does not affect the development of behavioral sensitization after repeated methamphetamine administration) [Horio 2012]

References:
[Wang 2003] Wang, L.Z.; Zhu, X.Z. Spatiotemporal relationships among D-serine, serine racemase, and D-amino acid oxidase during mouse postnatal development (2003), Acta Pharmacol. Sin., 24, 965-974.
[Strisovsky 2005] Strisovsky, K.; Jiraskova, J.; Mikulova, A.; Rulisek, L.; Konvalinka, J. Dual substrate and reaction specificity in mouse serine racemase: identification of high-affinity dicarboxylate substrate and inhibitors and analysis of the beta-eliminase activity (2005), Biochemistry, 44, 13091-13100.
[Dunlop 2005] Dunlop, D.S.; Neidle, A. Regulation of serine racemase activity by amino acids (2005), Brain Res. Mol. Brain Res., 133, 208-214.
[Strisovsky 2003] Strisovsky, K.; Jiraskova, J.; Barinka, C.; Majer, P.; Rojas, C.; Slusher, B.S.; Konvalinka, J. Mouse brain serine racemase catalyzes specific elimination of L-serine to pyruvate (2003), FEBS Lett., 535, 44-48.
[Cook 2002] Cook, S.P.; Galve-Roperh, I.; Martinez del Pozo, A.; Rodriguez-Crespo, I. Direct calcium binding results in activation of brain serine racemase (2002), J. Biol. Chem., 277, 27782-27792.
[Foltyn 2005] Foltyn, V.N.; Bendikov, I.; De Miranda, J.; Panizzutti, R.; Dumin, E.; Shleper, M.; Li, P.; Toney, M.D.; Kartvelishvily, E.; Wolosker, H. Serine racemase modulates intracellular D-serine levels through an alpha,beta-elimination activity (2005), J. Biol. Chem., 280, 1754-1763.
[Neidle 2002] Neidle, A.; Dunlop, D.S. Allosteric regulation of mouse brain serine racemase (2002), Neurochem. Res., 27, 1719-1724.
[Stevens 2003] Stevens, E.R.; Esguerra, M.; Kim, P.M.; Newman, E.A.; Snyder, S.H.; Zahs, K.R.; Miller, R.F. D-serine and serine racemase are present in the vertebrate retina and contribute to the physiological activation of NMDA receptors (2003), Proc. Natl. Acad. Sci. USA, 100, 6789-6794.
[Kim 2005] Kim, P.M.; Aizawa, H.; Kim, P.S.; Huang, A.S.; Wickramasinghe, S.R.; Kashani, A.H.; Barrow, R.K.; Huganir, R.L.; Ghosh, A.; Snyder, S.H. Serine racemase: activation by glutamate neurotransmission via glutamate receptor interacting protein and mediation of neuronal migration (2005), Proc. Natl. Acad. Sci. USA, 102, 2105-2110.
[Wolosker 1999a] Wolosker, H.; Blackshaw, S.; Snyder, S.H. Serine racemase: a glial enzyme synthesizing D-serine to regulate glutamate-N-methyl-D-aspartate neurotransmission (1999), Proc. Natl. Acad. Sci. USA, 96, 13409-13414.
[De Miranda 2002] De Miranda, J.; Panizzutti, R.; Foltyn, V.N.; Wolosker, H. Cofactors of serine racemase that physiologically stimulate the synthesis of the N-methyl-D-aspartate (NMDA) receptor coagonist D-serine (2002), Proc. Natl. Acad. Sci. USA, 99, 14542-14547.
[Baumgart 2007] Baumgart, F.; Mancheno, J.M.; Rodriguez-Crespo, I. Insights into the activation of brain serine racemase by the multi-PDZ domain glutamate receptor interacting protein, divalent cations and ATP (2007), FEBS J., 274, 4561-4571.
[Dun 2007b] Dun, Y.; Duplantier, J.; Roon, P.; Martin, P.M.; Ganapathy, V.; Smith, S.B. Serine racemase expression and D-serine content are developmentally regulated in neuronal ganglion cells of the retina (2007), J. Neurochem., 104, 970-978.
[Mustafa 2007] Mustafa, A.K.; Kumar, M.; Selvakumar, B.; Ho, G.P.; Ehmsen, J.T.; Barrow, R.K.; Amzel, L.M.; Snyder, S.H. Nitric oxide S-nitrosylates serine racemase, mediating feedback inhibition of D-serine formation (2007), Proc. Natl. Acad. Sci. USA, 104, 2950-2955.
[Hikida 2008] Hikida, T.; Mustafa, A.K.; Maeda, K.; Fujii, K.; Barrow, R.K.; Saleh, M.; Huganir, R.L.; Snyder, S.H.; Hashimoto, K.; Sawa, A. Modulation of D-serine levels in brains of mice lacking PICK1 (2008), Biol. Psychiatry, 63, 997-1000.
[Miya 2008] Miya, K.; Inoue, R.; Takata, Y.; Abe, M.; Natsume, R.; Sakimura, K.; Hongou, K.; Miyawaki, T.; Mori, H. Serine racemase is predominantly localized in neurons in mouse brain (2008), J. Comp. Neurol., 510, 641-654.
[Inoue 2008] Inoue, R.; Hashimoto, K.; Harai, T.; Mori, H. NMDA- and beta-amyloid1-42-induced neurotoxicity is attenuated in serine racemase knock-out mice (2008), J. Neurosci., 28, 14486-14491.
[Basu 2008] Basu, A.C.; Tsai, G.E.; Ma, C.L.; Ehmsen, J.T.; Mustafa, A.K.; Han, L.; Jiang, Z.I.; Benneyworth, M.A.; Froimowitz, M.P.; Lange, N.; Snyder, S.H.; Bergeron, R.; Coyle, J.T. Targeted disruption of serine racemase affects glutamatergic neurotransmission and behavior (2008), Mol. Psychiatry, 14, 719-727.
[Hoffman 2009a] Hoffman, H.E.; Jiraskova, J.; Ingr, M.; Zvelebil, M.; Konvalinka, J. Recombinant human serine racemase: enzymologic characterization and comparison with its mouse ortholog (2009), Protein Expr. Purif., 63, 62-67.
[Labrie 2009] Labrie, V.; Fukumura, R.; Rastogi, A.; Fick, L.J.; Wang, W.; Boutros, P.C.; Kennedy, J.L.; Semeralul, M.O.; Lee, F.H.; Baker, G.B.; Belsham, D.D.; Barger, S.W.; Gondo, Y.; Wong, A.H.; Roder, J.C. Serine racemase is associated with schizophrenia susceptibility in humans and in a mouse model (2009), Hum. Mol. Genet., 18, 3227-3243.
[Hoffman 2009b] Hoffman, H.E.; Jiraskova, J.; Cigler, P.; Sanda, M.; Schraml, J.; Konvalinka, J. Hydroxamic acids as a novel family of serine racemase inhibitors: mechanistic analysis reveals different modes of interaction with the pyridoxal-5'-phosphate cofactor (2009), J. Med. Chem., 52, 6032-6041.
[Mustafa 2010] Mustafa, A.K.; Ahmad, A.S.; Zeynalov, E.; Gazi, S.K.; Sikka, G.; Ehmsen, J.T.; Barrow, R.K.; Coyle, J.T.; Snyder, S.H.; Dore, S. Serine racemase deletion protects against cerebral ischemia and excitotoxicity (2010), J. Neurosci., 30, 1413-1416.
[Mustafa 2009] Mustafa, A.K.; van Rossum, D.B.; Patterson, R.L.; Maag, D.; Ehmsen, J.T.; Gazi, S.K.; Chakraborty, A.; Barrow, R.K.; Amzel, L.M.; Snyder, S.H. Glutamatergic regulation of serine racemase via reversal of PIP2 inhibition (2009), Proc. Natl. Acad. Sci. USA, 106, 2921-2926.
[Wolosker 2011] Wolosker, H. Serine racemase and the serine shuttle between neurons and astrocytes (2011), Biochim. Biophys. Acta, 1814, 1558-1566.
[Foltyn 2010] Foltyn, V.N.; Zehl, M.; Dikopoltsev, E.; Jensen, O.N.; Wolosker, H. Phosphorylation of mouse serine racemase regulates D-serine synthesis (2010), FEBS Lett., 584, 2937-2941.
[Ding 2011] Ding, X.; Ma, N.; Nagahama, M.; Yamada, K.; Semba, R. Localization of D-serine and serine racemase in neurons and neuroglias in mouse brain (2011), Neurol. Sci., 32, 263-267.
[Wolosker 2012] Wolosker, H.; Mori, H. Serine racemase: an unconventional enzyme for an unconventional transmitter (2012), Amino Acids, 43, 1895-1904.
[Balu 2014] Balu, D.T.; Takagi, S.; Puhl, M.D.; Benneyworth, M.A.; Coyle, J.T. D-Serine and serine racemase are localized to neurons in the adult mouse and human forebrain (2014), Cell. Mol. Neurobiol., 34, 419-435.
[Ohide 2011] Ohide, H.; Miyoshi, Y.; Maruyama, R.; Hamase, K.; Konno, R. D-Amino acid metabolism in mammals: biosynthesis, degradation and analytical aspects of the metabolic study (2011), J. Chromatogr. B, 879, 3162-3168.
[Inoue 2014] Inoue, R.; Yoshihisa, Y.; Tojo, Y.; Okamura, C.; Yoshida, Y.; Kishimoto, J.; Luan, X.; Watanabe, M.; Mizuguchi, M.; Nabeshima, Y.; Hamase, K.; Matsunaga, K.; Shimizu, T.; Mori, H. Localization of serine racemase and its role in the skin (2014), J. Invest. Dermatol., 134, 1618-1626.
[Horio 2012] Horio, M.; Kohno, M.; Fujita, Y.; Ishima, T.; Inoue, R.; Mori, H.; Hashimoto, K. Role of serine racemase in behavioral sensitization in mice after repeated administration of methamphetamine (2012), PLoS ONE, 7, e35494.
[Uda 2017] Uda, K.; Abe, K.; Dehara, Y.; Mizobata, K.; Edashige, Y.; Nishimura, R.; Radkov, A.D.; Moe, L.A. Triple serine loop region regulates the aspartate racemase activity of the serine/aspartate racemase family (2017), Amino Acids, 49, 1743-1754 .
[Talukdar 2017] Talukdar, G.; Inoue, R.; Yoshida, T.; Ishimoto, T.; Yaku, K.; Nakagawa, T.; Mori, H. Novel role of serine racemase in anti-apoptosis and metabolism (2017), Biochim. Biophys. Acta, 1861, 3378-3387 .
[Canu 2014] Canu, N.; Ciotti, M.T.; Pollegioni, L. Serine racemase a key player in apoptosis and necrosis (2014), Front. Synaptic Neurosci., 6, 9 .
[Ito 2016] Ito, T.; Hayashida, M.; Kobayashi, S.; Muto, N.; Hayashi, A.; Yoshimura, T.; Mori, H. Serine racemase is involved in D-aspartate biosynthesis (2016), J. Biochem., 160, 345-353 .